Anatabine (cpd07015) in ModelSEED biochemistry

formula C10H13N2, charge 1, mass 160.0; SMILES C1=CC[C@@H](c2cccnc2)[NH2+]C1; InChIKey SOPPBXUYQGUQHE-JTQLQIEISA-O

Synonyms: (-)-Anatabine; 1,2,3,6-tetrahydro-2,3'-bipyridine

KEGG C10126; MetaCyc CPD-20057

Formed in:
- H+ + Niacin + 3,6-Dihydropyridine => CO2 + Anatabine (rxn15639)
Consumed in:
- Anatabine => Niacin (rxn04594)